multiple epidermal growth factor-like domains protein 6
KEGG ortholog K24333
Symbol: MEGF6

Functional classification:
  KEGG Orthology (KO) > Brite Hierarchies > Protein families: signaling and cellular processes > Domain-containing proteins not elsewhere classified
  Domain-containing proteins not elsewhere classified > Laminin domain-containing proteins > Laminin EGF-like domain-containing proteins

Genes in model organisms:
  Homo sapiens (human): MEGF6
  Mus musculus (house mouse): Megf6
  Caenorhabditis elegans (nematode): Y64G10A.7
  Rattus norvegicus (rat): Megf6
  Danio rerio (zebrafish): megf6b, megf6a, egfem1

References:
  Nakayama M et al. Identification of high-molecular-weight proteins with multiple EGF-like motifs by motif-trap screening. Genomics 51:27-34 (1998) PMID:9693030
